# BAHD1 (bromo adjacent homology domain containing 1)

Organism: Homo sapiens
Source: CollecTRI2
Regulator class: candidate transcription cofactor
Content: signed links from curated resources and from text mining of abstracts (ExTRI2); counts in brackets are statements of an increase or a decrease

Activated targets (3):
- YWHAZ (tyrosine 3-monooxygenase/tryptophan 5-monooxygenase activation protein zeta): ExTRI2; PMID 35048286
- CCND1 (cyclin D1): ExTRI2; PMID 35048286
- CDK1 (cyclin dependent kinase 1): ExTRI2; PMID 35048286

Repressed targets (1):
- IGF2 (insulin like growth factor 2): ExTRI2; PMID 19666599
